Reaction: terpendole C + 2 dimethylallyl diphosphate = 20,21-Diprenylterpendole C + 2 diphosphate
Mass and charge balanced.
Compounds:
- terpendole C (MNXM1100328; chebi:144410), C32H41NO5, charge 0, SMILES CC(C)=C[C@H]1O[C@H]2[C@H]3O[C@@]34[C@H](CC[C@@]3(C)[C@@]4(O)CC[C@H]4CC5=C(NC6=C5C=CC=C6)[C@@]43C)O[C@@H]2C(C)(C)O1
- dimethylallyl diphosphate (MNXM132; chebi:57623), C5H9O7P2, charge -3, SMILES CC(C)=CCOP(=O)([O-])OP(=O)([O-])[O-]
- 20,21-Diprenylterpendole C (MNXM1100347; keggC:C20595), C42H57NO5, charge 0, SMILES CC(C)=CCC1=CC=C2NC3=C(C[C@@H]4CC[C@@]5(O)[C@@]67O[C@@H]6[C@@H]6O[C@H](C=C(C)C)OC(C)(C)[C@H]6O[C@H]7CC[C@]5(C)[C@@]34C)C2=C1CC=C(C)C
- diphosphate (MNXM11; chebi:33019), HO7P2, charge -3, SMILES [H]OP(=O)([O-])OP(=O)([O-])[O-]

The same reaction in each source database:
- KEGG: Terpendole C + 2 Dimethylallyl diphosphate <=> 20,21-Diprenylterpendole C + 2 Diphosphate
- MetaCyc: terpendole C + 2 prenyl diphosphate => 20,21-diprenylterpendole C + 2 diphosphate
- ModelSEED: 2 DMAPP + Terpendole C = 2 PPi + 2 H+ + 20,21-Diprenylterpendole C
- ModelSEED: 2 DMAPP + terpendole C = 2 PPi + 2 H+ + 20,21-diprenylterpendole C

Names: terpendole C dimethylallyltransferase
EC numbers: 2.5.1
Source identifiers: KEGG R10383, MetaCyc RXN-15966, ModelSEED rxn40198, ModelSEED rxn42806
MetaNetX MNXR150825
